Reaction: UDP + 1-18:3-2-16:0-digalactosyldiacylglycerol = UDP-alpha-D-galactose + 1-(9Z,12Z-octadecadienoyl)-2-(7Z,10Z,13Z-hexadecatrienoyl)-3-beta-D-galactosyl-sn-glycerol
Not balanced or not checked.
Compounds:
- UDP (MNXM1102128; chebi:58223), C9H11N2O12P2, charge -3, SMILES O=C1C=CN([C@@H]2O[C@H](COP(=O)([O-])OP(=O)([O-])[O-])[C@@H](O)[C@H]2O)C(=O)N1
- 1-18:3-2-16:0-digalactosyldiacylglycerol (MNXM13873; metacycM:CPD-8162), C49H86O15, charge 0, SMILES CC/C=C\C/C=C\C/C=C\CCCCCCCC(=O)OC[C@H](CO[C@@H]1O[C@H](CO[C@@H]2O[C@H](CO)[C@H](O)[C@H](O)[C@H]2O)[C@H](O)[C@H](O)[C@H]1O)OC(=O)CCCCCCCCCCCCCCC
- UDP-alpha-D-galactose (MNXM1104754; chebi:66914), C15H22N2O17P2, charge -2, SMILES O=C1C=CN([C@@H]2O[C@H](COP(=O)([O-])OP(=O)([O-])O[C@H]3O[C@H](CO)[C@H](O)[C@H](O)[C@H]3O)[C@@H](O)[C@H]2O)C(=O)N1
- 1-(9Z,12Z-octadecadienoyl)-2-(7Z,10Z,13Z-hexadecatrienoyl)-3-beta-D-galactosyl-sn-glycerol (MNXM7976; slm:000500534), C43H72O10, charge 0, SMILES CC/C=C\C/C=C\C/C=C\CCCCCC(=O)O[C@H](COC(=O)CCCCCCC/C=C\C/C=C\CCCCC)CO[C@@H]1O[C@H](CO)[C@H](O)[C@H](O)[C@H]1O

The same reaction in each source database:
- ModelSEED: UDP-galactose + 4 H+ + 1-(9Z,12Z-octadecadienoyl)-2-(7Z,10Z,13Z-hexadecatrienoyl)-3-O-beta-D-galactosyl-sn-glycerol = UDP + 1-18:3-2-16:0-digalactosyldiacylglycerol

Names: Digalactosyldiacylglycerol synthase; RXN-1225.c.chlamyexp.CPD-8080_CPD-8162; digalactosyldiacylglycerol synthase
EC numbers: 2.4.1.241 (digalactosyldiacylglycerol synthase)
Source identifiers: ModelSEED rxn38966
MetaNetX MNXR182656
